Caption: Schematic model of novel pathway prediction. DDI: domain-domain interaction; PPI: protein-protein interaction; GO: Gene Ontology.
Paper: Identification of Novel Pathways in Plant Lectin-Induced Cancer Cell Apoptosis. Zheng Shi, et al. Int J Mol Sci. 2016 Feb;17(2):228. PMC4783960, F1
Pathway figure: Schematic model of novel pathway prediction
